Pathway: D-alanine biosynthesis
Organism: Limosilactobacillus fermentum (strain NBRC 3956 / LMG 18251) (Lactobacillus fermentum)

Class: Amino-acid biosynthesis

Sub-pathway: D-alanine from L-alanine
Step 1 of 1: Alanine racemase, gene alr (LAF_0211), UniProt B2GA65, EC 5.1.1.1
  L-alanine = D-alanine [RHEA:20249]
  Cofactors: pyridoxal 5'-phosphate
  Evidence for the pathway: by sequence model
